Organism: Bacillus subtilis 168
Source: SubtiWiki

Genes in order:
1. sirA (BSU_17900): inhibitor of SW.3.1.1
2. yneF (BSU_17910): unknown

Activated by: spo0A

Operon: sirA to yneF operon
